all-trans-nonaprenyl-diphosphate:homogentisate nonaprenyltransferase (decarboxylating)
KEGG reaction R08782

[Equation]
Homogentisate + all-trans-Nonaprenyl diphosphate <=> 2-Methyl-6-solanyl-1,4-benzoquinol + Diphosphate + CO2

[Compounds]
* CO2 (C00011, CO2)
* Diphosphate (C00013, H4P2O7)
* Homogentisate (C00544, C8H8O4)
* all-trans-Nonaprenyl diphosphate (C04145, C45H76O7P2)
* 2-Methyl-6-solanyl-1,4-benzoquinol (C17570, C52H80O2)

[Substrate-product pairs]
* Homogentisate / 2-Methyl-6-solanyl-1,4-benzoquinol (RC01840)

[Pathways]
* Ubiquinone and other terpenoid-quinone biosynthesis (map00130)
* Metabolic pathways (map01100)
* Biosynthesis of secondary metabolites (map01110)
* Biosynthesis of cofactors (map01240)

[Modules]
* Plastoquinone biosynthesis, homogentisate + solanesyl-PP => plastoquinol (M00933)

[Enzymes]
* homogentisate solanesyltransferase (EC 2.5.1.117)

[Orthologs]
* homogentisate solanesyltransferase (HST, K12501): Arabidopsis HST

[Cross-references]
* RHEA: 37998
